Working model of salidroside (SR) against skin cancer
Salidroside prevents skin carcinogenesis induced by DMBA/TPA in a mouse model through suppression of inflammation and promotion of apoptosis. Ying-Hui Kong, et al. Oncol Rep. 2018 Jun;39(6):2513-2526. PMC5983924, Figure 10

Working model of salidroside (SR) against skin cancer. SR prevents the carcinogenesis of mouse skin tissue initiated by DMBA/TPA. SR acts as a drug to suppress skin tumors in mice by inactivating the IκBα/NF-κB pathway, thus reducing the secretion of pro-inflammatory cytokines. In addition, the p53 and caspase-3 signaling pathways were enhanced by SR, resulting in apoptosis to prevent skin carcinogenesis. SR, salidroside. DMBA, 7,12-dimethylbenz(a)anthracene. TPA, 12-O-tetradecanoylphorbol-13-acetate.

Candidate Homo sapiens genes, from OCR of the figure and alias matching: NFKBIA, NFKB1, TP53
